Receptor: P2RX4
Organism: Homo sapiens
Protein name: P2X purinoceptor 4

Ligands in cell-cell communication lists:
- Adenosine triphosphate: listed by MEBOCOST, MetaLinksDB; metabolite receptor; metabolite activation; score 997; PMID 24335194
- ADP: listed by MetaLinksDB; metabolite activation; score 817
- BGN (Biglycan): listed by ConnectomeDB2025; inferred from the human pair; PMID 19605353
- CDH5 (Cadherin-5): listed by NicheNet v1; predicted
- Uridine 5'-diphosphate: listed by MetaLinksDB; metabolite activation; score 821
- Uridine triphosphate: listed by MetaLinksDB; metabolite activation; score 835
- WNT4 (Protein Wnt-4): listed by NicheNet v1; predicted